MNXR173948: ribonucleotide reductase

Reaction: Deoxy-Ribonucleoside-Triphosphates (MNXM507650) + Ox-Thioredoxin (MNXM729080) + H2O (WATER) = Ribonucleoside-Triphosphates (MNXM729020) + Red-Thioredoxin (MNXM741336)
Not balanced or not checked.
Compounds:
- Deoxy-Ribonucleoside-Triphosphates (MNXM507650; seedM:cpd26941), C5H9O12P3*, charge -3, SMILES [*][C@H]1C[C@H](O)[C@@H](COP(=O)([O-])OP(=O)([O-])OP(=O)([O-])O)O1
- Ox-Thioredoxin (MNXM729080; seedM:cpd27735), C10H13N4O4S2*4, charge 1, SMILES [*][NH2+]C1CSSCC(C([*])=O)NC(=O)C([*])NC(=O)C([*])NC1=O
- H2O (WATER; mnx:WATER), H2O, charge 0, SMILES [H]O[H]
- Ribonucleoside-Triphosphates (MNXM729020; seedM:cpd28109), C5H9O13P3*, charge -3, SMILES [*][C@@H]1O[C@H](COP(=O)([O-])OP(=O)([O-])OP(=O)([O-])O)[C@@H](O)[C@H]1O
- Red-Thioredoxin (MNXM741336; seedM:cpd28060), C10H14N4O4S2*4, charge 0, SMILES [*][NH2+]C(C[S-])C(=O)NC([*])C(=O)NC([*])C(=O)NC(CS)C([*])=O
EC numbers: 1.17.4.2 (ribonucleoside-triphosphate reductase (thioredoxin))

The same reaction in each source database:
- ModelSEED rxn17147 (ribonucleotide reductase; 1.17.4.2-RXN.c; 2'-deoxyribonucleoside-triphosphate:oxidized-thioredoxin 2'-oxidoreductase; 2'-deoxyribonucleoside-triphosphate:thioredoxin-disulfide 2'-oxidoreductase; ribonucleoside-triphosphate reductase): H2O + Deoxy-Ribonucleoside-Triphosphates + Ox-Thioredoxin = Red-Thioredoxin + Ribonucleoside-Triphosphates
